COA3 (SGD:S000007611)
GO-CAM causal activity model. Organism: Saccharomyces cerevisiae S288C.

Annotated activities:
- COA3 acts in mitochondrial respiratory chain complex IV assembly [PMID 20876281]
- COA3 has no recorded molecular function [GO_REF:0000015]
- COA3 acts in negative regulation of mitochondrial translation [PMID 20876281]
Other statements:
- COA3 (located in mitochondrial inner membrane) [PMID 20876281]
- COA3 (located in mitochondrion) [PMID 16823961]